hexabromocyclododecane (part 1 of 2)
Rattus norvegicus, Comparative Toxicogenomics Database, MeSH C089796

Hexabromocyclododecane results in decreased expression of mRNA:
- Acta1, Actg1, Adipor2, Ak4, Apba2, Castor2, Ccn2, Cd4, Cd5l, Cdc25b, Clic5, Cnn2, Cry1, Cyfip2, Des, Dnase1l3, Ehd3, Fam222a, Fam78a, Flt1, Hspa4l, Htra3, Igfbp5, Insig1, Plppr1, Lyve1, Mfhas1, Msn, Myh10, Noct, Ppard, Rack1, Sfrp2, Slc6a1, Srms, Stmn3, Tgfb3, Ube2z, Usp2 (PMID 30594549)
- Acaa1a, Acadm, Acsl1, Acsl3, Acsl4, Acsl5, Akr1c1, Cyp2c11, Cyp3a9, Cyp51, Ebp, Ehhadh, Fabp7, Fads1, Gsta2, Hmgcs1, Idi1, Msmo1, Sts, Sult2a1, Ugt2b1 (PMID 18534652)
- Cyp11a1, Hsd17b3, Lhcgr, Tspo (PMID 25447410)
- Ar, Nr5a1, Scarb1 (PMID 23347875)
- Kcnd2, Mir1 (PMID 26476318)
- Scd, Slc6a6 (PMID 32679240)

Hexabromocyclododecane results in increased expression of mRNA:
- Abcc3, Aldh1a1, Ces2a, Ces2e, Ces2i, Ces2j, Cpt1a, Cyp2b2, Cyp2c13, Cyp2c24, Cyp2c6, Cyp3a18, Cyp3a2, Cyp4a8, Dbp, Efna1, Ephx1, Gadd45b, Gadd45g, Gpx2, Gsta3, Gstm3, Hsd17b2, Klhdc1, Mme, Mt1a, Mup5, mt-Nd4, Nr1d1, Nr1d2, Panx2, Per3, Pir, Pla2g12a, Scd2, Sdr42e1, Mnmip1, SLCO1A2, Sult1e1, Tatdn3, Ugt1a8, Ugt2a1, Upp2 (PMID 30594549)
- Acaa1a, Acsl1, Akr1c1, Cyp2c11, Cyp3a9, Cyp51, Ebp, Fads1, Gsta2, Hmgcs1, Idi1, Msmo1, Sts, Ugt2b1 (PMID 18534652)
- Abcb1a, Akr7a3, Aldh1a7, Cryl1, Slco1a4, Sult2a6, UGT2B17 (PMID 32679240)
- Irx5, Mef2a, Nkx2-5 (PMID 26476318)
- Cyp2b1, Cyp3a23-3a1 (PMID 16325980)
- Ptgs2 (PMID 23347875)

Hexabromocyclododecane results in increased expression of protein:
- Ckb, Etfb, HBA1, Ppif (PMID 26795019)
- Cyp2b1, Cyp2b2, Cyp3a23-3a1 (PMID 16325980)
- Irx5, Mef2a (PMID 26476318)
- Bax (PMID 28849447)
- Sgta (PMID 30090431)
- Ugt1a1 (PMID 32679240)

Hexabromocyclododecane results in decreased expression of protein:
- Aldh1l1, Bdh1, Hmgcs2, Serpina1, Tst (PMID 26795019)
- Bcl2 (PMID 28849447)
- Kcnd2 (PMID 26476318)

Hexabromocyclododecane affects the expression of protein:
- Bdnf, Ngf (PMID 28849449)
- Lhb (PMID 26795019)

Hexabromocyclododecane affects the secretion of protein:
- Fshb, Lhb (PMID 30090431)

Hexabromocyclododecane results in increased activity of protein:
- Casp3 (PMID 28849447)

Interactions in context:
- hexabromocyclododecane analog binds to and results in increased activity of AHR protein (PMID 12850102)
- hexabromocyclododecane promotes the reaction [FSHB protein results in increased phosphorylation of AKT1 protein] (PMID 24071787)
- RTKI cpd inhibits the reaction [hexabromocyclododecane promotes the reaction [FSHB protein results in increased phosphorylation of AKT1 protein]] (PMID 24071787)
- [hexabromocyclododecane co-treated with Iodides deficiency] results in decreased expression of ALDH1L2 protein (PMID 26795019)
- [Flame Retardants co-treated with pentabromodiphenyl ether co-treated with decabromobiphenyl ether co-treated with hexabromocyclododecane] results in decreased expression of ALDH3B2 mRNA (PMID 32207525)
- [Flame Retardants co-treated with pentabromodiphenyl ether co-treated with decabromobiphenyl ether co-treated with hexabromocyclododecane] results in increased expression of ANGPT4 mRNA (PMID 32207525)
- [Flame Retardants co-treated with pentabromodiphenyl ether co-treated with decabromobiphenyl ether co-treated with hexabromocyclododecane] results in decreased expression of ANKEF1 mRNA (PMID 32207525)
- [Flame Retardants co-treated with pentabromodiphenyl ether co-treated with decabromobiphenyl ether co-treated with hexabromocyclododecane] results in decreased expression of APOA4 mRNA (PMID 32207525)
- [Flame Retardants co-treated with pentabromodiphenyl ether co-treated with decabromobiphenyl ether co-treated with hexabromocyclododecane] results in increased expression of APOBEC1 mRNA (PMID 32207525)
- [Flame Retardants co-treated with pentabromodiphenyl ether co-treated with decabromobiphenyl ether co-treated with hexabromocyclododecane] results in decreased expression of APOC4 mRNA (PMID 32207525)
- [Flame Retardants co-treated with pentabromodiphenyl ether co-treated with decabromobiphenyl ether co-treated with hexabromocyclododecane] results in decreased expression of APOL7B mRNA (PMID 32207525)
- [hexabromocyclododecane co-treated with CGA protein] results in decreased expression of AR mRNA (PMID 25447410)
- hexabromocyclododecane inhibits the reaction [[FSHB protein co-treated with CGA protein] results in increased expression of AREG mRNA] (PMID 24071787)
- [Flame Retardants co-treated with pentabromodiphenyl ether co-treated with decabromobiphenyl ether co-treated with hexabromocyclododecane] results in decreased expression of ARK2C mRNA (PMID 32207525)
- [Flame Retardants co-treated with pentabromodiphenyl ether co-treated with decabromobiphenyl ether co-treated with hexabromocyclododecane] results in decreased expression of ARMH1 mRNA (PMID 32207525)
- Taurine inhibits the reaction [hexabromocyclododecane results in increased expression of BAX protein] (PMID 28849447)
- Taurine inhibits the reaction [hexabromocyclododecane results in decreased expression of BCL2 protein] (PMID 28849447)
- [hexabromocyclododecane co-treated with Iodides deficiency] results in decreased expression of BHMT protein (PMID 26795019)
- [Flame Retardants co-treated with pentabromodiphenyl ether co-treated with decabromobiphenyl ether co-treated with hexabromocyclododecane] results in increased expression of BTC mRNA (PMID 32207525)
- Taurine inhibits the reaction [hexabromocyclododecane results in increased activity of CASP3 protein] (PMID 28849447)
- [Flame Retardants co-treated with pentabromodiphenyl ether co-treated with decabromobiphenyl ether co-treated with hexabromocyclododecane] results in increased cleavage of CASP9 protein (PMID 33252648)
- [Halogenated Diphenyl Ethers co-treated with hexabromocyclododecane] results in decreased expression of CAT protein (PMID 26607716)
- [Flame Retardants co-treated with pentabromodiphenyl ether co-treated with decabromobiphenyl ether co-treated with hexabromocyclododecane] results in decreased expression of CCKBR mRNA (PMID 32207525)
- [Flame Retardants co-treated with pentabromodiphenyl ether co-treated with decabromobiphenyl ether co-treated with hexabromocyclododecane] results in decreased expression of CD274 mRNA (PMID 32207525)
- [Flame Retardants co-treated with pentabromodiphenyl ether co-treated with decabromobiphenyl ether co-treated with hexabromocyclododecane] results in increased expression of CD84 mRNA (PMID 32207525)
- [Flame Retardants co-treated with pentabromodiphenyl ether co-treated with decabromobiphenyl ether co-treated with hexabromocyclododecane] results in decreased expression of CDKL1 mRNA (PMID 32207525)
- [Flame Retardants co-treated with pentabromodiphenyl ether co-treated with decabromobiphenyl ether co-treated with hexabromocyclododecane] results in increased expression of CEACAM16 mRNA (PMID 32207525)
- [hexabromocyclododecane co-treated with CGA protein] results in decreased expression of CYP11A1 mRNA (PMID 25447410)
- [hexabromocyclododecane co-treated with CGA protein] results in decreased expression of HSD17B3 mRNA (PMID 25447410)
- [hexabromocyclododecane co-treated with CGA protein] results in decreased expression of LHCGR mRNA (PMID 25447410)
- [hexabromocyclododecane co-treated with CGA protein] results in decreased expression of NR0B1 mRNA (PMID 25447410)
- [hexabromocyclododecane co-treated with CGA protein] results in decreased expression of NR5A1 mRNA (PMID 25447410)
- [hexabromocyclododecane co-treated with CGA protein] results in decreased expression of SCARB1 mRNA (PMID 25447410)
- [hexabromocyclododecane co-treated with CGA protein] results in decreased expression of TSPO mRNA (PMID 25447410)
- [hexabromocyclododecane co-treated with CGA protein] results in increased degradation of STAR protein (PMID 25447410)
- hexabromocyclododecane inhibits the reaction [[FSHB protein co-treated with CGA protein] results in increased expression of EREG mRNA] (PMID 24071787)
- hexabromocyclododecane inhibits the reaction [[FSHB protein co-treated with CGA protein] results in increased expression of PGR mRNA] (PMID 24071787)
- [Flame Retardants co-treated with pentabromodiphenyl ether co-treated with decabromobiphenyl ether co-treated with hexabromocyclododecane] results in increased expression of CLEC2L mRNA (PMID 32207525)
- [Flame Retardants co-treated with pentabromodiphenyl ether co-treated with decabromobiphenyl ether co-treated with hexabromocyclododecane] results in increased expression of CLEC4A4 mRNA (PMID 32207525)
- [Flame Retardants co-treated with pentabromodiphenyl ether co-treated with decabromobiphenyl ether co-treated with hexabromocyclododecane] results in increased expression of CNDP1 mRNA (PMID 32207525)
- [Flame Retardants co-treated with pentabromodiphenyl ether co-treated with decabromobiphenyl ether co-treated with hexabromocyclododecane] results in decreased expression of CRACDL mRNA (PMID 32207525)
- [Flame Retardants co-treated with pentabromodiphenyl ether co-treated with decabromobiphenyl ether co-treated with hexabromocyclododecane] results in decreased expression of CXCL14 mRNA (PMID 32207525)
- [Flame Retardants co-treated with pentabromodiphenyl ether co-treated with decabromobiphenyl ether co-treated with hexabromocyclododecane] results in increased expression of CXCL3 mRNA (PMID 32207525)
- [Flame Retardants co-treated with pentabromodiphenyl ether co-treated with decabromobiphenyl ether co-treated with hexabromocyclododecane] results in decreased expression of CXCR1 mRNA (PMID 32207525)
- [[Iodine deficiency co-treated with sodium perchlorate] affects the susceptibility to hexabromocyclododecane] which results in decreased expression of CYB5A protein (PMID 30090431)
- [Flame Retardants co-treated with pentabromodiphenyl ether co-treated with decabromobiphenyl ether co-treated with hexabromocyclododecane] results in increased expression of CYP11B1 mRNA (PMID 32207525)
- [Halogenated Diphenyl Ethers co-treated with hexabromocyclododecane] results in decreased expression of CYP17A1 mRNA (PMID 26607716)
- [Flame Retardants co-treated with pentabromodiphenyl ether co-treated with decabromobiphenyl ether co-treated with hexabromocyclododecane] results in increased expression of CYP1B1 mRNA (PMID 32207525)
- hexabromocyclododecane inhibits the reaction [Iodides deficiency results in increased expression of DMGDH protein] (PMID 26795019)
- [Flame Retardants co-treated with pentabromodiphenyl ether co-treated with decabromobiphenyl ether co-treated with hexabromocyclododecane] results in decreased expression of EDIL3 mRNA (PMID 32207525)
- [hexabromocyclododecane co-treated with FSHB protein] results in increased phosphorylation of EGFR protein (PMID 24071787)
- [Flame Retardants co-treated with pentabromodiphenyl ether co-treated with decabromobiphenyl ether co-treated with hexabromocyclododecane] results in decreased expression of ENKUR mRNA (PMID 32207525)
- [hexabromocyclododecane co-treated with Iodides deficiency] results in decreased expression of ENO1 protein (PMID 26795019)
- [Flame Retardants co-treated with pentabromodiphenyl ether co-treated with decabromobiphenyl ether co-treated with hexabromocyclododecane] results in decreased expression of ERICH2 mRNA (PMID 32207525)
- [Flame Retardants co-treated with pentabromodiphenyl ether co-treated with decabromobiphenyl ether co-treated with hexabromocyclododecane] results in decreased expression of FCRL5 mRNA (PMID 32207525)
- [Flame Retardants co-treated with pentabromodiphenyl ether co-treated with decabromobiphenyl ether co-treated with hexabromocyclododecane] results in decreased expression of FFAR4 mRNA (PMID 32207525)
- [Flame Retardants co-treated with pentabromodiphenyl ether co-treated with decabromobiphenyl ether co-treated with hexabromocyclododecane] results in increased expression of FGA mRNA (PMID 32207525)
- [Flame Retardants co-treated with pentabromodiphenyl ether co-treated with decabromobiphenyl ether co-treated with hexabromocyclododecane] results in decreased expression of FOXQ1 mRNA (PMID 32207525)
- hexabromocyclododecane inhibits the reaction [FSHB protein results in increased abundance of Estradiol] (PMID 24071787)
- hexabromocyclododecane inhibits the reaction [FSHB protein results in increased expression of LHCGR mRNA] (PMID 24071787)
- hexabromocyclododecane promotes the reaction [FSHB protein results in increased phosphorylation of MAPK1 protein] (PMID 24071787)
- hexabromocyclododecane promotes the reaction [FSHB protein results in increased phosphorylation of MAPK3 protein] (PMID 24071787)
- RTKI cpd inhibits the reaction [hexabromocyclododecane inhibits the reaction [FSHB protein results in increased expression of LHCGR mRNA]] (PMID 24071787)
- RTKI cpd inhibits the reaction [hexabromocyclododecane promotes the reaction [FSHB protein results in increased phosphorylation of MAPK1 protein]] (PMID 24071787)
- RTKI cpd inhibits the reaction [hexabromocyclododecane promotes the reaction [FSHB protein results in increased phosphorylation of MAPK3 protein]] (PMID 24071787)
- U 0126 inhibits the reaction [hexabromocyclododecane inhibits the reaction [FSHB protein results in increased expression of LHCGR mRNA]] (PMID 24071787)
- U 0126 inhibits the reaction [hexabromocyclododecane promotes the reaction [FSHB protein results in increased phosphorylation of MAPK1 protein]] (PMID 24071787)
- U 0126 inhibits the reaction [hexabromocyclododecane promotes the reaction [FSHB protein results in increased phosphorylation of MAPK3 protein]] (PMID 24071787)
- [[Iodine deficiency co-treated with sodium perchlorate] affects the susceptibility to hexabromocyclododecane] which results in decreased expression of FTCD protein (PMID 30090431)
- [[Iodine deficiency co-treated with sodium perchlorate] affects the susceptibility to hexabromocyclododecane] which results in increased expression of GAMT protein (PMID 30090431)
- [Flame Retardants co-treated with pentabromodiphenyl ether co-treated with decabromobiphenyl ether co-treated with hexabromocyclododecane] results in decreased expression of GARIN3 mRNA (PMID 32207525)
- [Flame Retardants co-treated with pentabromodiphenyl ether co-treated with decabromobiphenyl ether co-treated with hexabromocyclododecane] results in decreased expression of GJA3 mRNA (PMID 32207525)
- [Flame Retardants co-treated with pentabromodiphenyl ether co-treated with decabromobiphenyl ether co-treated with hexabromocyclododecane] results in decreased expression of GNAZ mRNA (PMID 32207525)
- [Flame Retardants co-treated with pentabromodiphenyl ether co-treated with decabromobiphenyl ether co-treated with hexabromocyclododecane] results in increased expression of GPBAR1 mRNA (PMID 32207525)
- [Flame Retardants co-treated with pentabromodiphenyl ether co-treated with decabromobiphenyl ether co-treated with hexabromocyclododecane] results in decreased expression of GPR85 mRNA (PMID 32207525)
- [Flame Retardants co-treated with pentabromodiphenyl ether co-treated with decabromobiphenyl ether co-treated with hexabromocyclododecane] results in increased expression of GPR87 mRNA (PMID 32207525)
- [Flame Retardants co-treated with pentabromodiphenyl ether co-treated with decabromobiphenyl ether co-treated with hexabromocyclododecane] results in increased expression of GVIN1 mRNA (PMID 32207525)
- [Flame Retardants co-treated with pentabromodiphenyl ether co-treated with decabromobiphenyl ether co-treated with hexabromocyclododecane] results in decreased expression of GZMC mRNA (PMID 32207525)
- [Flame Retardants co-treated with pentabromodiphenyl ether co-treated with decabromobiphenyl ether co-treated with hexabromocyclododecane] results in increased expression of H2-M2 mRNA (PMID 32207525)
- [Flame Retardants co-treated with pentabromodiphenyl ether co-treated with decabromobiphenyl ether co-treated with hexabromocyclododecane] results in increased expression of HABP2 mRNA (PMID 32207525)
- [Flame Retardants co-treated with pentabromodiphenyl ether co-treated with decabromobiphenyl ether co-treated with hexabromocyclododecane] results in decreased expression of HIST1H2AN mRNA (PMID 32207525)
- [Flame Retardants co-treated with pentabromodiphenyl ether co-treated with decabromobiphenyl ether co-treated with hexabromocyclododecane] results in increased expression of HPD mRNA (PMID 32207525)
- [Flame Retardants co-treated with pentabromodiphenyl ether co-treated with decabromobiphenyl ether co-treated with hexabromocyclododecane] results in decreased expression of HPX mRNA (PMID 32207525)
- [Flame Retardants co-treated with pentabromodiphenyl ether co-treated with decabromobiphenyl ether co-treated with hexabromocyclododecane] results in increased expression of IL36B mRNA (PMID 32207525)
- [Flame Retardants co-treated with pentabromodiphenyl ether co-treated with decabromobiphenyl ether co-treated with hexabromocyclododecane] results in decreased expression of INA mRNA (PMID 32207525)
- [Halogenated Diphenyl Ethers co-treated with hexabromocyclododecane] results in decreased expression of INSL3 mRNA (PMID 26607716)
- [Flame Retardants co-treated with pentabromodiphenyl ether co-treated with decabromobiphenyl ether co-treated with hexabromocyclododecane] results in increased expression of IRX1 mRNA (PMID 32207525)
- MIR1 mRNA affects the reaction [hexabromocyclododecane results in increased expression of IRX5 mRNA] (PMID 26476318)
- MIR1 mRNA affects the reaction [hexabromocyclododecane results in increased expression of IRX5 protein] (PMID 26476318)
- MIR1 mRNA affects the reaction [hexabromocyclododecane results in decreased expression of KCND2 mRNA] (PMID 26476318)
- MIR1 mRNA affects the reaction [hexabromocyclododecane results in decreased expression of KCND2 protein] (PMID 26476318)
- [Flame Retardants co-treated with pentabromodiphenyl ether co-treated with decabromobiphenyl ether co-treated with hexabromocyclododecane] results in decreased expression of KCNK1 mRNA (PMID 32207525)
